Caption: Elementary flux pattern belonging to an aspartate-producing pathway. (Bold arrows) The reactions of the elementary flux pattern (i.e., they belong to the subsystem). The species entering the subsystem are acetyl-CoA and glyoxylate via the alternate glyoxylate-producing pathway presented in . (Dashed lines) Condensed reaction. Selected fluxes are given. A list of abbreviations can be found in Supplemental materials S2 and S3.
Paper: Can the whole be less than the sum of its parts? Pathway analysis in genome-scale metabolic networks using elementary flux patterns. Christoph Kaleta, et al. Genome Res. 2009 Oct;19(10):1872-1883. PMC2765277, F6
Pathway figure: Elementary flux pattern belonging to an aspartate-producing pathway
